Organism: Homo sapiens

Receptors in cell-cell communication lists:
LRP6 (Low-density lipoprotein receptor-related protein 6): listed by Cellinker (via LIANA)

Ligand: KREMEN1
Protein name: Kremen protein 1